A pathway in Homo sapiens.

Steps of the pathway:
- RLBP1:11cisRAL complex leads to 11cisRAL (dashed line)
- atRAL leads to atROL
- 11cisRAL leads to atRAL
- atRAL leads to RLBP1:atROL complex
- atROL leads to atRAL
- atROL leads to (11cisRE, atRE)
- (11cisRE, atRE) leads to 11cisROL
- 11cisROL leads to (11cisRE, atRE)
- 11cisROL leads to RLBP1:11cisRAL complex (dashed line)
- 11cisROL leads to RLBP1:11cisRAL complex
- RLBP1:11cisRAL complex leads to 11cisRAL
- RLBP1:atROL complex leads to 11cisRAL
- RLBP1:atROL complex leads to 11cisRAL (dashed line)

Gene products (1): RLBP1

Small molecules: 11cisRE (CHEBI:195358), atRE (CHEBI:63410), atROL (CHEBI:17336), 11cisROL (CHEBI:46856), atRAL (CHEBI:17898), 11cisRAL (CHEBI:16066)

Pathway name: Retinoid metabolism in retina: healthy vs. RLBP1-deficient
Homo sapiens pathway, WikiPathways WP5532
Classified as: retinitis pigmentosa; retinal rod cell; Newfoundland cone-rod dystrophy; fundus albipunctatus; Mueller cell; compound eye cone cell; retinal pigment epithelial cell

RLBP1 encodes CRALBP, a cellular retinaldehyde-binding protein that functions as a soluble retinoid carrier in the visual cycle of the eye. Mutations in RLBP1 are linked to recessively inherited conditions, such as Bothnia dystrophy, retinitis pigmentosa, retinitis punctata albescens, fundus albipunctatus, and Newfoundland rod-cone dystrophy.

Diagram labels: Healthy retina; RLBP1-deficient retina; Retinal pigment epithelial cell; Cone cell; Rod cell; Mueller cell
Notes on components:
- RLBP1: "Cralbpa" in source
References:
- Schlegel DK et al. (2021) Disturbed retinoid metabolism upon loss of rlbp1a impairs cone function and leads to subretinal lipid deposits and photoreceptor degeneration in the zebrafish retina. Elife. PMID 34668483